RHEA:24440: ABC-type phosphate transporter (part 2 of 2)

Enzyme classification: EC 7.3.2.1, ABC-type phosphate transporter
Equation: phosphate(out) + ATP + H2O = ADP + 2 phosphate(in) + H(+)
Left side:
- phosphate [hydrogenphosphate] (outside): CHEBI:43474; formula HO4P, charge -2; SMILES O=P([O-])([O-])O
- ATP [ATP(4−)]: CHEBI:30616; formula C10H12N5O13P3, charge -4; SMILES Nc1ncnc2c1ncn2[C@@H]1O[C@H](COP(=O)([O-])OP(=O)([O-])OP(=O)([O-])[O-])[C@@H](O)[C@H]1O
- H2O [water]: CHEBI:15377; formula H2O, charge 0; SMILES O
Right side:
- ADP [ADP(3−)]: CHEBI:456216; formula C10H12N5O10P2, charge -3; SMILES Nc1ncnc2c1ncn2[C@@H]1O[C@H](COP(=O)([O-])OP(=O)([O-])[O-])[C@@H](O)[C@H]1O
- H(+) [hydron]: CHEBI:15378; formula H, charge 1; SMILES [H+]
- 2 x phosphate [hydrogenphosphate] (inside): CHEBI:43474; formula HO4P, charge -2; SMILES O=P([O-])([O-])O
Reaction SMILES (left to right): O=P([O-])([O-])O.NC1=NC=NC2=C1N=CN2[C@@H]1O[C@H](COP(=O)([O-])OP(=O)([O-])OP(=O)([O-])[O-])[C@@H](O)[C@H]1O.[H]O[H]>>NC1=NC=NC2=C1N=CN2[C@@H]1O[C@H](COP(=O)([O-])OP(=O)([O-])[O-])[C@@H](O)[C@H]1O.O=P([O-])([O-])O.O=P([O-])([O-])O.[H+]
Status: approved, transport across a membrane, chemically balanced.
Gene Ontology function: GO:0015415 ATPase-coupled phosphate ion transmembrane transporter activity
Cross-references: EcoCyc ABC-27-RXN; MetaCyc ABC-27-RXN

- Nitrosococcus oceani (strain ATCC 19707 / BCRC 17464 / JCM 30415 / NCIMB 11848 / C-107): pstB2, Phosphate import ATP-binding protein PstB 2 (Q3J8J2; by sequence model); pstB1, Phosphate import ATP-binding protein PstB 1 (Q3JDJ6; by sequence model)
- Nitrosomonas europaea (strain ATCC 19718 / CIP 103999 / KCTC 2705 / NBRC 14298): pstB, Phosphate import ATP-binding protein PstB (Q82VR4; by sequence model)
- Nitrosospira multiformis (strain ATCC 25196 / NCIMB 11849 / C 71): pstB, Phosphate import ATP-binding protein PstB (Q2YA30; by sequence model)
- Nocardia farcinica (strain IFM 10152): pstB, Phosphate import ATP-binding protein PstB (Q5Z293; by sequence model)
- Nostoc sp. (strain PCC 7120 / SAG 25.82 / UTEX 2576): pstB3, Phosphate import ATP-binding protein PstB 3 (Q8YNJ3; by sequence model); pstB2, Phosphate import ATP-binding protein PstB 2 (Q8YYE2; by sequence model); pstB1, Phosphate import ATP-binding protein PstB 1 (Q8YYE3; by sequence model)
- Novosphingobium aromaticivorans (strain ATCC 700278 / DSM 12444 / CCUG 56034 / CIP 105152 / NBRC 16084 / F199): pstB, Phosphate import ATP-binding protein PstB (Q2G607; by sequence model)
- Oceanobacillus iheyensis (strain DSM 14371 / CIP 107618 / JCM 11309 / KCTC 3954 / HTE831): pstB, Phosphate import ATP-binding protein PstB (Q8ELT4; by sequence model)
- Oleidesulfovibrio alaskensis (strain ATCC BAA-1058 / DSM 17464 / G20) (Desulfovibrio alaskensis): pstB, Phosphate import ATP-binding protein PstB (Q30YR3; by sequence model)
- Paraburkholderia xenovorans (strain LB400): pstB, Phosphate import ATP-binding protein PstB (Q13W55; by sequence model)
- Paramagnetospirillum magneticum (strain ATCC 700264 / AMB-1) (Magnetospirillum magneticum): pstB3, Phosphate import ATP-binding protein PstB 3 (Q2VYP7; by sequence model); pstB2, Phosphate import ATP-binding protein PstB 2 (Q2W7J9; by sequence model); pstB1, Phosphate import ATP-binding protein PstB 1 (Q2W8B4; by sequence model)
- Parasynechococcus marenigrum (strain WH8102): pstB, Phosphate import ATP-binding protein PstB (Q7U6R4; by sequence model)
- Pasteurella multocida (strain Pm70): pstB, Phosphate import ATP-binding protein PstB (Q9CNJ7; by sequence model)
- Pectobacterium atrosepticum (strain SCRI 1043 / ATCC BAA-672) (Erwinia carotovora subsp. atroseptica): pstB2, Phosphate import ATP-binding protein PstB 2 (Q6CYN3; by sequence model); pstB1, Phosphate import ATP-binding protein PstB 1 (Q6D2D5; by sequence model)
- Pelagibacter ubique (strain HTCC1062): pstB, Phosphate import ATP-binding protein PstB (Q4FLF6; by sequence model)
- Photobacterium profundum (strain SS9): pstB2, Phosphate import ATP-binding protein PstB 2 (Q6LSC4; by sequence model); pstB1, Phosphate import ATP-binding protein PstB 1 (Q6LU82; by sequence model)
- Photorhabdus laumondii subsp. laumondii (strain DSM 15139 / CIP 105565 / TT01) (Photorhabdus luminescens subsp. laumondii): pstB, Phosphate import ATP-binding protein PstB (Q7N9U4; by sequence model)
- Polaromonas sp. (strain JS666 / ATCC BAA-500): pstB, Phosphate import ATP-binding protein PstB (Q12BB2; by sequence model)
- Prochlorococcus marinus (strain MIT 9312): pstB, Phosphate import ATP-binding protein PstB (Q31BF6; by sequence model)
- Prochlorococcus marinus (strain MIT 9313): pstB, Phosphate import ATP-binding protein PstB (Q7V7P0; by sequence model)
- Prochlorococcus marinus (strain NATL2A): pstB, Phosphate import ATP-binding protein PstB (Q46L27; by sequence model)
- Prochlorococcus marinus (strain SARG / CCMP1375 / SS120): pstB, Phosphate import ATP-binding protein PstB (Q7VCZ3; by sequence model)
- Prochlorococcus marinus subsp. pastoris (strain CCMP1986 / NIES-2087 / MED4): pstB, Phosphate import ATP-binding protein PstB (Q7V1X3; by sequence model)
- Pseudoalteromonas atlantica (strain T6c / ATCC BAA-1087): pstB, Phosphate import ATP-binding protein PstB (Q15QL7; by sequence model)
- Pseudoalteromonas translucida (strain TAC 125): pstB, Phosphate import ATP-binding protein PstB (Q3ILC5; by sequence model)
- Pseudomonas aeruginosa (strain ATCC 15692 / DSM 22644 / CIP 104116 / JCM 14847 / LMG 12228 / 1C / PRS 101 / PAO1): pstB, Phosphate import ATP-binding protein PstB (Q51546; by sequence model)
- Pseudomonas fluorescens (strain ATCC BAA-477 / NRRL B-23932 / Pf-5): pstB, Phosphate import ATP-binding protein PstB (Q4K3K9; by sequence model)
- Pseudomonas fluorescens (strain Pf0-1): pstB, Phosphate import ATP-binding protein PstB (Q3K4F5; by sequence model)
- Pseudomonas putida (Arthrobacter siderocapsulatus): pstB, Phosphate import ATP-binding protein PstB (Q9Z411; by sequence model)
- Pseudomonas putida (strain ATCC 47054 / DSM 6125 / CFBP 8728 / NCIMB 11950 / KT2440): pstB2, Phosphate import ATP-binding protein PstB 2 (Q88C57; by sequence model); pstB1, Phosphate import ATP-binding protein PstB 1 (Q88JJ0; by sequence model)
- Pseudomonas savastanoi pv. phaseolicola (strain 1448A / Race 6) (Pseudomonas syringae pv. phaseolicola (strain 1448A / Race 6)): pstB2, Phosphate import ATP-binding protein PstB 2 (Q48BP8; by sequence model); pstB1, Phosphate import ATP-binding protein PstB 1 (Q48HD9; by sequence model)
- Pseudomonas syringae pv. syringae (strain B728a): pstB2, Phosphate import ATP-binding protein PstB 2 (Q4ZLA7; by sequence model); pstB1, Phosphate import ATP-binding protein PstB 1 (Q4ZRT7; by sequence model)
- Pseudomonas syringae pv. tomato (strain ATCC BAA-871 / DC3000): pstB2, Phosphate import ATP-binding protein PstB 2 (Q87U31; by sequence model); pstB1, Phosphate import ATP-binding protein PstB 1 (Q880A6; by sequence model)
- Psychrobacter arcticus (strain DSM 17307 / VKM B-2377 / 273-4): pstB, Phosphate import ATP-binding protein PstB (Q4FQD1; by sequence model)
- Psychrobacter cryohalolentis (strain ATCC BAA-1226 / DSM 17306 / VKM B-2378 / K5): pstB, Phosphate import ATP-binding protein PstB (Q1Q8K4; by sequence model)
- Pyrobaculum aerophilum (strain ATCC 51768 / DSM 7523 / JCM 9630 / CIP 104966 / NBRC 100827 / IM2): pstB, Phosphate import ATP-binding protein PstB (Q8ZX91; by sequence model)
- Pyrococcus abyssi (strain GE5 / Orsay): pstB, Phosphate import ATP-binding protein PstB (Q9UZU7; by sequence model)
- Pyrococcus furiosus (strain ATCC 43587 / DSM 3638 / JCM 8422 / Vc1): pstB, Phosphate import ATP-binding protein PstB (Q8U242; by sequence model)
- Ralstonia nicotianae (strain ATCC BAA-1114 / GMI1000) (Ralstonia solanacearum): pstB, Phosphate import ATP-binding protein PstB (Q8XZ72; by sequence model)
- Rhizobium etli (strain ATCC 51251 / DSM 11541 / JCM 21823 / NBRC 15573 / CFN 42): pstB, Phosphate import ATP-binding protein PstB (Q2KCV5; by sequence model)
- Rhizobium johnstonii (strain DSM 114642 / LMG 32736 / 3841) (Rhizobium leguminosarum bv. viciae): pstB2, Phosphate import ATP-binding protein PstB 2 (Q1MIN0; by sequence model); pstB1, Phosphate import ATP-binding protein PstB 1 (Q1MLW4; by sequence model)
- Rhizobium meliloti (strain 1021) (Ensifer meliloti) (Sinorhizobium meliloti): pstB, Phosphate import ATP-binding protein PstB (Q92SA1; by sequence model)
- Rhodococcus jostii (strain RHA1): pstB, Phosphate import ATP-binding protein PstB (Q0S736; by sequence model)
- Rhodopirellula baltica (strain DSM 10527 / NCIMB 13988 / SH1): pstB, Phosphate import ATP-binding protein PstB (Q7UP21; by sequence model)
- Rhodopseudomonas palustris (strain ATCC BAA-98 / CGA009): pstB, Phosphate import ATP-binding protein PstB (Q6N0I5; by sequence model)
- Rhodopseudomonas palustris (strain BisB18): pstB, Phosphate import ATP-binding protein PstB (Q20WP4; by sequence model)
- Rhodopseudomonas palustris (strain BisB5): pstB, Phosphate import ATP-binding protein PstB (Q13CR0; by sequence model)
- Rhodopseudomonas palustris (strain HaA2): pstB, Phosphate import ATP-binding protein PstB (Q2J220; by sequence model)
- Rhodospirillum rubrum (strain ATCC 11170 / ATH 1.1.1 / DSM 467 / LMG 4362 / NCIMB 8255 / S1): pstB, Phosphate import ATP-binding protein PstB (Q2RWU0; by sequence model)
- Roseobacter denitrificans (strain ATCC 33942 / OCh 114) (Erythrobacter sp. (strain OCh 114)) (Roseobacter denitrificans): pstB, Phosphate import ATP-binding protein PstB (Q166A0; by sequence model)
- Rubrobacter xylanophilus (strain DSM 9941 / JCM 11954 / NBRC 16129 / PRD-1): pstB, Phosphate import ATP-binding protein PstB (Q1AXT9; by sequence model)
- Ruegeria pomeroyi (strain ATCC 700808 / DSM 15171 / DSS-3) (Silicibacter pomeroyi): pstB, Phosphate import ATP-binding protein PstB (Q5LS19; by sequence model)
- Ruegeria sp. (strain TM1040) (Silicibacter sp.): pstB, Phosphate import ATP-binding protein PstB (Q1GH74; by sequence model)
- Saccharolobus solfataricus (strain ATCC 35092 / DSM 1617 / JCM 11322 / P2) (Sulfolobus solfataricus): pstB, Phosphate import ATP-binding protein PstB (Q97ZT9; by sequence model)
- Saccharophagus degradans (strain 2-40 / ATCC 43961 / DSM 17024): pstB, Phosphate import ATP-binding protein PstB (Q21E72; by sequence model)
- Salinibacter ruber (strain DSM 13855 / M31): pstB, Phosphate import ATP-binding protein PstB (Q2S081; by sequence model)
- Salmonella choleraesuis (strain SC-B67): pstB, Phosphate import ATP-binding protein PstB (Q57HY8; by sequence model)
- Salmonella paratyphi A (strain ATCC 9150 / SARB42): pstB, Phosphate import ATP-binding protein PstB (Q5PKW4; by sequence model)
- Salmonella typhi: pstB, Phosphate import ATP-binding protein PstB (P63366; by sequence model)
- Salmonella typhimurium (strain LT2 / SGSC1412 / ATCC 700720): pstB, Phosphate import ATP-binding protein PstB (P63365; by sequence model)
- Shewanella denitrificans (strain OS217 / ATCC BAA-1090 / DSM 15013): pstB, Phosphate import ATP-binding protein PstB (Q12L15; by sequence model)
- Shewanella frigidimarina (strain NCIMB 400): pstB, Phosphate import ATP-binding protein PstB (Q084V3; by sequence model)
- Shewanella oneidensis (strain ATCC 700550 / JCM 31522 / CIP 106686 / LMG 19005 / NCIMB 14063 / MR-1): pstB2, Phosphate import ATP-binding protein PstB 2 (Q8E9I8; by sequence model); pstB1, Phosphate import ATP-binding protein PstB 1 (Q8EG82; by sequence model)
- Shewanella sp. (strain MR-4): pstB, Phosphate import ATP-binding protein PstB (Q0HH38; by sequence model)
- Shewanella sp. (strain MR-7): pstB, Phosphate import ATP-binding protein PstB (Q0HTE5; by sequence model)
- Shigella boydii serotype 4 (strain Sb227): pstB, Phosphate import ATP-binding protein PstB (Q31UX2; by sequence model)
- Shigella dysenteriae serotype 1 (strain Sd197): pstB, Phosphate import ATP-binding protein PstB (Q329R2; by sequence model)
- Shigella flexneri: pstB, Phosphate import ATP-binding protein PstB (P0AAH3; by sequence model)
- Shigella sonnei (strain Ss046): pstB, Phosphate import ATP-binding protein PstB (Q3YVL7; by sequence model)
- Shouchella clausii (strain KSM-K16) (Alkalihalobacillus clausii): pstB2, Phosphate import ATP-binding protein PstB 2 (Q5WET7; by sequence model); pstB1, Phosphate import ATP-binding protein PstB 1 (Q5WET8; by sequence model)
- Sphingopyxis alaskensis (strain DSM 13593 / LMG 18877 / RB2256) (Sphingomonas alaskensis): pstB, Phosphate import ATP-binding protein PstB (Q1GUY1; by sequence model)
- Spiroplasma kunkelii: pstB, Phosphate import ATP-binding protein PstB (Q6XYT0; by sequence model)
- Staphylococcus aureus (strain COL): pstB, Phosphate import ATP-binding protein PstB (P69881; by sequence model)
- Staphylococcus aureus (strain MRSA252): pstB, Phosphate import ATP-binding protein PstB (Q6GH21; by sequence model)
- Staphylococcus aureus (strain MSSA476): pstB, Phosphate import ATP-binding protein PstB (Q6G9H4; by sequence model)
- Staphylococcus aureus (strain MW2): pstB, Phosphate import ATP-binding protein PstB (P69880; by sequence model)
- Staphylococcus aureus (strain Mu50 / ATCC 700699): pstB, Phosphate import ATP-binding protein PstB (P69878; by sequence model)
- Staphylococcus aureus (strain N315): pstB, Phosphate import ATP-binding protein PstB (P69879; by sequence model)
- Staphylococcus aureus (strain NCTC 8325 / PS 47): pstB, Phosphate import ATP-binding protein PstB (Q2FYQ0; by sequence model)
- Staphylococcus aureus (strain USA300): pstB, Phosphate import ATP-binding protein PstB (Q2FH51; by sequence model)
- Staphylococcus aureus (strain bovine RF122 / ET3-1): pstB, Phosphate import ATP-binding protein PstB (Q2YXY2; by sequence model)
- Staphylococcus epidermidis (strain ATCC 12228 / FDA PCI 1200): pstB, Phosphate import ATP-binding protein PstB (Q8CPA1; by sequence model)
- Staphylococcus epidermidis (strain ATCC 35984 / DSM 28319 / BCRC 17069 / CCUG 31568 / BM 3577 / RP62A): pstB, Phosphate import ATP-binding protein PstB (Q5HPF5; by sequence model)
- Staphylococcus haemolyticus (strain JCSC1435): pstB, Phosphate import ATP-binding protein PstB (Q4L691; by sequence model)
- Staphylococcus saprophyticus subsp. saprophyticus (strain ATCC 15305 / DSM 20229 / NCIMB 8711 / NCTC 7292 / S-41): pstB, Phosphate import ATP-binding protein PstB (Q49XI8; by sequence model)
- Streptococcus agalactiae serotype III (strain NEM316): pstB1, Phosphate import ATP-binding protein PstB 1 (P63367; by sequence model); pstB2, Phosphate import ATP-binding protein PstB 2 (P63369; by sequence model); pstB3, Phosphate import ATP-binding protein PstB 3 (P63371; by sequence model)
- Streptococcus agalactiae serotype Ia (strain ATCC 27591 / A909 / CDC SS700): pstB3, Phosphate import ATP-binding protein PstB 3 (Q3JYY5; by sequence model); pstB2, Phosphate import ATP-binding protein PstB 2 (Q3K198; by sequence model); pstB1, Phosphate import ATP-binding protein PstB 1 (Q3K199; by sequence model)
- Streptococcus agalactiae serotype V (strain ATCC BAA-611 / 2603 V/R): pstB1, Phosphate import ATP-binding protein PstB 1 (P63368; by sequence model); pstB2, Phosphate import ATP-binding protein PstB 2 (P63370; by sequence model); pstB3, Phosphate import ATP-binding protein PstB 3 (P63372; by sequence model)
- Streptococcus mutans serotype c (strain ATCC 700610 / UA159): pstB2, Phosphate import ATP-binding protein PstB 2 (Q8DU23; by sequence model); pstB1, Phosphate import ATP-binding protein PstB 1 (Q8DU24; by sequence model)
- Streptococcus pneumoniae (strain ATCC BAA-255 / R6): pstB3, Phosphate import ATP-binding protein PstB 3 (P0A2V9; by sequence model); pstB1, Phosphate import ATP-binding protein PstB 1 (P63374; by sequence model); pstB2, Phosphate import ATP-binding protein PstB 2 (Q8DPB4; by sequence model)
- Streptococcus pneumoniae serotype 4 (strain ATCC BAA-334 / TIGR4): pstB3, Phosphate import ATP-binding protein PstB 3 (P0A2V8; by sequence model); pstB1, Phosphate import ATP-binding protein PstB 1 (P63373; by sequence model); pstB2, Phosphate import ATP-binding protein PstB 2 (Q97Q34; by sequence model)
- Streptococcus pyogenes serotype M1: pstB1, Phosphate import ATP-binding protein PstB 1 (P63375; by sequence model); pstB2, Phosphate import ATP-binding protein PstB 2 (P63378; by sequence model)
- Streptococcus pyogenes serotype M12 (strain MGAS2096): pstB2, Phosphate import ATP-binding protein PstB 2 (Q1JBJ4; by sequence model); pstB1, Phosphate import ATP-binding protein PstB 1 (Q1JBJ5; by sequence model)
- Streptococcus pyogenes serotype M12 (strain MGAS9429): pstB2, Phosphate import ATP-binding protein PstB 2 (Q1JLH6; by sequence model); pstB1, Phosphate import ATP-binding protein PstB 1 (Q1JLH7; by sequence model)
- Streptococcus pyogenes serotype M18 (strain MGAS8232): pstB1, Phosphate import ATP-binding protein PstB 1 (P63377; by sequence model); pstB2, Phosphate import ATP-binding protein PstB 2 (Q8P0V3; by sequence model)
- Streptococcus pyogenes serotype M2 (strain MGAS10270): pstB2, Phosphate import ATP-binding protein PstB 2 (Q1JGL2; by sequence model); pstB1, Phosphate import ATP-binding protein PstB 1 (Q1JGL3; by sequence model)
- Streptococcus pyogenes serotype M28 (strain MGAS6180): pstB2, Phosphate import ATP-binding protein PstB 2 (Q48TC2; by sequence model); pstB1, Phosphate import ATP-binding protein PstB 1 (Q48TC3; by sequence model)
- Streptococcus pyogenes serotype M3 (strain ATCC BAA-595 / MGAS315): pstB1, Phosphate import ATP-binding protein PstB 1 (P0CZ36; by sequence model); pstB2, Phosphate import ATP-binding protein PstB 2 (P0CZ38; by sequence model)
- Streptococcus pyogenes serotype M3 (strain SSI-1): pstB1, Phosphate import ATP-binding protein PstB 1 (P0CZ37; by sequence model); pstB2, Phosphate import ATP-binding protein PstB 2 (P0CZ39; by sequence model)
- Streptococcus pyogenes serotype M4 (strain MGAS10750): pstB2, Phosphate import ATP-binding protein PstB 2 (Q1J6D1; by sequence model); pstB1, Phosphate import ATP-binding protein PstB 1 (Q1J6D2; by sequence model)
- Streptococcus pyogenes serotype M6 (strain ATCC BAA-946 / MGAS10394): pstB2, Phosphate import ATP-binding protein PstB 2 (Q5XBY6; by sequence model); pstB1, Phosphate import ATP-binding protein PstB 1 (Q5XBY7; by sequence model)
- Streptococcus thermophilus (strain ATCC BAA-250 / LMG 18311): pstB2, Phosphate import ATP-binding protein PstB 2 (Q5M4F2; by sequence model); pstB1, Phosphate import ATP-binding protein PstB 1 (Q5M4F3; by sequence model)
- Streptococcus thermophilus (strain CNRZ 1066): pstB2, Phosphate import ATP-binding protein PstB 2 (Q5LZU2; by sequence model); pstB1, Phosphate import ATP-binding protein PstB 1 (Q5LZU3; by sequence model)
- Streptomyces avermitilis (strain ATCC 31267 / DSM 46492 / JCM 5070 / NBRC 14893 / NCIMB 12804 / NRRL 8165 / MA-4680): pstB, Phosphate import ATP-binding protein PstB (Q82G23; by sequence model)
- Streptomyces coelicolor (strain ATCC BAA-471 / A3(2) / M145): pstB, Phosphate import ATP-binding protein PstB (Q9KZW2; by sequence model)
- Streptomyces griseus: pstB, Phosphate import ATP-binding protein PstB (Q9EUS2; by sequence model)
- Sulfurimonas denitrificans (strain ATCC 33889 / DSM 1251) (Thiomicrospira denitrificans (strain ATCC 33889 / DSM 1251)): pstB, Phosphate import ATP-binding protein PstB (Q30PC0; by sequence model)
- Symbiobacterium thermophilum (strain DSM 24528 / JCM 14929 / IAM 14863 / T): pstB2, Phosphate import ATP-binding protein PstB 2 (Q67RE7; by sequence model); pstB1, Phosphate import ATP-binding protein PstB 1 (Q67RG2; by sequence model)
- Synechococcus elongatus (strain ATCC 33912 / PCC 7942 / FACHB-805) (Anacystis nidulans R2): pstB, Phosphate import ATP-binding protein PstB (Q31KE8; by sequence model)
- Synechococcus sp. (strain ATCC 27144 / PCC 6301 / SAUG 1402/1) (Anacystis nidulans): pstB, Phosphate import ATP-binding protein PstB (Q5N1G5; by sequence model)
- Synechococcus sp. (strain CC9311): pstB, Phosphate import ATP-binding protein PstB (Q0IAC3; by sequence model)
- Synechococcus sp. (strain CC9605): pstB, Phosphate import ATP-binding protein PstB (Q3AJS9; by sequence model)
- Synechococcus sp. (strain CC9902): pstB, Phosphate import ATP-binding protein PstB (Q3AXX4; by sequence model)
- Synechococcus sp. (strain JA-2-3B'a(2-13)) (Cyanobacteria bacterium Yellowstone B-Prime): pstB2, Phosphate import ATP-binding protein PstB 2 (Q2JKC2; by sequence model); pstB1, Phosphate import ATP-binding protein PstB 1 (Q2JMJ0; by sequence model)
- Synechococcus sp. (strain JA-3-3Ab) (Cyanobacteria bacterium Yellowstone A-Prime): pstB2, Phosphate import ATP-binding protein PstB 2 (Q2JTU3; by sequence model); pstB1, Phosphate import ATP-binding protein PstB 1 (Q2JUA1; by sequence model)
- Synechocystis sp. (strain ATCC 27184 / PCC 6803 / Kazusa): pstB3, Phosphate import ATP-binding protein PstB 3 (P73788; by sequence model); pstB2, Phosphate import ATP-binding protein PstB 2 (Q55195; by sequence model); pstB1, Phosphate import ATP-binding protein PstB 1 (Q55196; by sequence model)
- Syntrophotalea carbinolica (strain DSM 2380 / NBRC 103641 / GraBd1) (Pelobacter carbinolicus): pstB, Phosphate import ATP-binding protein PstB (Q3A6U0; by sequence model)
- Syntrophus aciditrophicus (strain SB): pstB, Phosphate import ATP-binding protein PstB (Q2LTG0; by sequence model)
- Thermobifida fusca (strain YX): pstB, Phosphate import ATP-binding protein PstB (Q47L96; by sequence model)
- Thermococcus kodakarensis (strain ATCC BAA-918 / JCM 12380 / KOD1) (Pyrococcus kodakaraensis (strain KOD1)): pstB, Phosphate import ATP-binding protein PstB (Q5JEP9; by sequence model)
- Thermosynechococcus vestitus (strain NIES-2133 / IAM M-273 / BP-1): pstB, Phosphate import ATP-binding protein PstB (Q8DGZ3; by sequence model)
- Thermotoga maritima (strain ATCC 43589 / DSM 3109 / JCM 10099 / NBRC 100826 / MSB8): pstB, Phosphate import ATP-binding protein PstB (Q9X0Y8; by sequence model)
- Thermus thermophilus (strain ATCC 27634 / DSM 579 / HB8): pstB, Phosphate import ATP-binding protein PstB (Q5SLN1; by sequence model)
- Thermus thermophilus (strain ATCC BAA-163 / DSM 7039 / HB27): pstB, Phosphate import ATP-binding protein PstB (Q72GX5; by sequence model)
- Thiobacillus denitrificans (strain ATCC 25259 / T1): pstB, Phosphate import ATP-binding protein PstB (Q3SJQ8; by sequence model)
- Trichodesmium erythraeum (strain IMS101): pstB, Phosphate import ATP-binding protein PstB (Q10YP7; by sequence model)
- Trichormus variabilis (strain ATCC 29413 / PCC 7937) (Anabaena variabilis): pstB5, Phosphate import ATP-binding protein PstB 5 (Q3M4H5; by sequence model); pstB4, Phosphate import ATP-binding protein PstB 4 (Q3M4H6; by sequence model); pstB3, Phosphate import ATP-binding protein PstB 3 (Q3MA91; by sequence model); pstB2, Phosphate import ATP-binding protein PstB 2 (Q3MBW2; by sequence model); pstB1, Phosphate import ATP-binding protein PstB 1 (Q3MH62; by sequence model)
- Tropheryma whipplei (strain TW08/27) (Whipple's bacillus): pstB, Phosphate import ATP-binding protein PstB (Q83HT1; by sequence model)
- Tropheryma whipplei (strain Twist) (Whipple's bacillus): pstB, Phosphate import ATP-binding protein PstB (Q83GE8; by sequence model)
- Ureaplasma parvum serovar 3 (strain ATCC 700970): pstB, Phosphate import ATP-binding protein PstB (Q9PQU3; by sequence model)
- Vibrio cholerae serotype O1 (strain ATCC 39315 / El Tor Inaba N16961): pstB2, Phosphate import ATP-binding protein PstB 2 (Q9KN92; by sequence model); pstB1, Phosphate import ATP-binding protein PstB 1 (Q9KU04; by sequence model)
- Vibrio parahaemolyticus serotype O3:K6 (strain RIMD 2210633): pstB2, Phosphate import ATP-binding protein PstB 2 (Q87G59; by sequence model); pstB1, Phosphate import ATP-binding protein PstB 1 (Q87S48; by sequence model)
- Vibrio vulnificus (strain CMCP6): pstB2, Phosphate import ATP-binding protein PstB 2 (Q8D3X4; by sequence model); pstB1, Phosphate import ATP-binding protein PstB 1 (Q8DEW5; by sequence model)
- Vibrio vulnificus (strain YJ016): pstB2, Phosphate import ATP-binding protein PstB 2 (Q7MFE8; by sequence model); pstB1, Phosphate import ATP-binding protein PstB 1 (Q7MNI7; by sequence model)
- Wolinella succinogenes (strain ATCC 29543 / DSM 1740 / CCUG 13145 / JCM 31913 / LMG 7466 / NCTC 11488 / FDC 602W) (Vibrio succinogenes): pstB, Phosphate import ATP-binding protein PstB (Q7M9G3; by sequence model)
- Xanthomonas campestris pv. campestris (strain 8004): pstB, Phosphate import ATP-binding protein PstB (Q4UT63; by sequence model)
- Xanthomonas campestris pv. campestris (strain ATCC 33913 / DSM 3586 / NCPPB 528 / LMG 568 / P 25): pstB, Phosphate import ATP-binding protein PstB (Q8PAG0; by sequence model)
- Xanthomonas citri pv. citri (strain 306): pstB, Phosphate import ATP-binding protein PstB (Q8PM59; by sequence model)
- Xanthomonas euvesicatoria pv. vesicatoria (strain 85-10) (Xanthomonas campestris pv. vesicatoria): pstB, Phosphate import ATP-binding protein PstB (Q3BV68; by sequence model)
- Xanthomonas oryzae pv. oryzae (strain KACC10331 / KXO85): pstB, Phosphate import ATP-binding protein PstB (Q5H002; by sequence model)
- Xanthomonas oryzae pv. oryzae (strain MAFF 311018): pstB, Phosphate import ATP-binding protein PstB (Q2P2Y5; by sequence model)
- Xylella fastidiosa (strain 9a5c): pstB, Phosphate import ATP-binding protein PstB (Q9PBK0; by sequence model)
- Xylella fastidiosa (strain Temecula1 / ATCC 700964): pstB, Phosphate import ATP-binding protein PstB (Q87C88; by sequence model)
- Yersinia pestis: pstB2, Phosphate import ATP-binding protein PstB 2 (Q8Z9T1; by sequence model); pstB1, Phosphate import ATP-binding protein PstB 1 (Q8ZCX5; by sequence model)
- Yersinia pestis bv. Antiqua (strain Antiqua): pstB2, Phosphate import ATP-binding protein PstB 2 (Q1C0A2; by sequence model); pstB1, Phosphate import ATP-binding protein PstB 1 (Q1C5N7; by sequence model)
- Yersinia pestis bv. Antiqua (strain Nepal516): pstB2, Phosphate import ATP-binding protein PstB 2 (Q1CCI2; by sequence model); pstB1, Phosphate import ATP-binding protein PstB 1 (Q1CK45; by sequence model)
- Yersinia pseudotuberculosis serotype I (strain IP32953): pstB2, Phosphate import ATP-binding protein PstB 2 (Q663R5; by sequence model); pstB1, Phosphate import ATP-binding protein PstB 1 (Q668E1; by sequence model)
- Zymomonas mobilis subsp. mobilis (strain ATCC 31821 / ZM4 / CP4): pstB, Phosphate import ATP-binding protein PstB (Q5NNN6; by sequence model)

Literature: PMID:8843165, PMID:1447208, PMID:7569321
